# 6-(hydroxymethyl)-7,8-dihydropterin:4-aminobenzoate 2-amino-4-hydroxydihydropteridine-6-methenyltransferase
KEGG reaction R03066

Equation:
6-(Hydroxymethyl)-7,8-dihydropterin + 4-Aminobenzoate <=> Dihydropteroate + H2O

Compounds:
  H2O (C00001, H2O)
  4-Aminobenzoate (C00568, C7H7NO2)
  Dihydropteroate (C00921, C14H14N6O3)
  6-(Hydroxymethyl)-7,8-dihydropterin (C01300, C7H9N5O2)

Substrate-product pairs:
  4-Aminobenzoate / Dihydropteroate (RC00121)
  Dihydropteroate / 6-(Hydroxymethyl)-7,8-dihydropterin (RC00842)

Pathways:
  Folate biosynthesis (map00790)
  Metabolic pathways (map01100)
  Biosynthesis of cofactors (map01240)

Modules:
  Tetrahydrofolate biosynthesis, GTP => THF (M00126)
  Tetrahydrofolate biosynthesis, mediated by ribA and trpF, GTP => THF (M00840)
  Tetrahydrofolate biosynthesis, mediated by PTPS, GTP => THF (M00841)

Enzymes:
  dihydropteroate synthase (EC 2.5.1.15)

Orthologs:
  dihydropteroate synthase (folP, K00796): E. coli folP
  dihydroneopterin aldolase / 2-amino-4-hydroxy-6-hydroxymethyldihydropteridine diphosphokinase / dihydropteroate synthase (FOL1, K13939): budding yeast FOL1
  2-amino-4-hydroxy-6-hydroxymethyldihydropteridine diphosphokinase / dihydropteroate synthase (folKP, K13941): Arabidopsis AT1G69190, AT4G30000
  dihydropteroate synthase type 2 (sul2, K18824)
  dihydropteroate synthase type 3 (sul3, K18825)
  dihydropteroate synthase type 1 (sul1, K18974)
  dihydrofolate synthase / dihydropteroate synthase (folCP, K24102)

Cross-references:
  RHEA: 30890
